A mathematical model

Compartments: cytosol; nucleus; extracellular; plasma_membrane; nuclear_membrane

Species
- C1_plasma_membrane [plasma_membrane]
- C2_plasma_membrane [plasma_membrane]
- R_plasma_membrane [plasma_membrane]
- PI3K_cytosol [cytosol]
- GFP_AktPH_cytosol [cytosol]
- C2_PI3K_plasma_membrane [plasma_membrane]
- C2_PI3K2_plasma_membrane [plasma_membrane]
- PIP3_plasma_membrane [plasma_membrane]
- PIP3_AktPH_plasma_membrane [plasma_membrane]
- GFP_AktPH_nucleus [nucleus]
- enzyme_factor_plasma_membrane [plasma_membrane]
- PDGF_BB_extracellular [extracellular]
- R_initial_plasma_membrane [plasma_membrane]

Reactions
1. pi3k binding2: PI3K_cytosol [cytosol] + C2_PI3K_plasma_membrane [plasma_membrane] <=> C2_PI3K2_plasma_membrane [plasma_membrane]
   rate = ((Kon * C2_PI3K_plasma_membrane * PI3K_cytosol) - (2.0 * Koff * C2_PI3K2_plasma_membrane))
   with Koff = 0.01 s-1, Kon = 10 uM-1.s-1
   in plasma_membrane
2. C2 internalization: C2_plasma_membrane [plasma_membrane] => (nothing)
   rate = (Ke * C2_plasma_membrane)
   with Ke = 0.00333 s-1
   in plasma_membrane
3. PDGF binding: PDGF_BB_extracellular [extracellular] + R_plasma_membrane [plasma_membrane] <=> C1_plasma_membrane [plasma_membrane]
   rate = (((Kf * PDGF_BB_extracellular) * R_plasma_membrane) - (Kr * C1_plasma_membrane))
   with Kf = (666.6666666666666 * Kr) s-1.uM-1, Kr = 0.1 s-1
   in plasma_membrane
4. receptor dimerization: 2 C1_plasma_membrane [plasma_membrane] <=> C2_plasma_membrane [plasma_membrane]
   rate = (Kx * (C1_plasma_membrane ^ 2.0))
   with Kx = 5e-05 um2.molecules-1.s-1
   in plasma_membrane
5. C2pi3k internalization: C2_PI3K_plasma_membrane [plasma_membrane] <=> PI3K_cytosol [cytosol]
   rate = (Ke * C2_PI3K_plasma_membrane)
   with Ke = 0.00333 s-1
   in plasma_membrane
6. C2pi3k2 internalization: C2_PI3K2_plasma_membrane [plasma_membrane] <=> 2 PI3K_cytosol [cytosol]
   rate = (Ke * C2_PI3K2_plasma_membrane)
   with Ke = 0.00333 s-1
   in plasma_membrane
7. PIP3 production: (nothing) => PIP3_plasma_membrane [plasma_membrane]
   modifiers: C2_PI3K_plasma_membrane [plasma_membrane] (raises the rate), C2_PI3K2_plasma_membrane [plasma_membrane] (raises the rate), enzyme_factor_plasma_membrane [plasma_membrane] (raises the rate)
   rate = (Vpi3k * (C2_PI3K_plasma_membrane + (2.0 * C2_PI3K2_plasma_membrane)) * enzyme_factor_plasma_membrane / enzyme_total)
   with Vpi3k = 30 s-1, enzyme_total = 1 molecules.um-2
   in plasma_membrane
8. GFP_AktPH binding: PIP3_plasma_membrane [plasma_membrane] + GFP_AktPH_cytosol [cytosol] <=> PIP3_AktPH_plasma_membrane [plasma_membrane]
   rate = (((Kf * PIP3_plasma_membrane) * GFP_AktPH_cytosol) - (Kr * PIP3_AktPH_plasma_membrane))
   with Kf = 1 s-1.uM-1, Kr = 1 s-1
   in plasma_membrane
9. PIP3 degradation: PIP3_plasma_membrane [plasma_membrane] => (nothing)
   rate = (K3pi * PIP3_plasma_membrane)
   with K3pi = 0.0167 s-1
   in plasma_membrane
10. dimer uncoupling: C2_plasma_membrane [plasma_membrane] <=> R_plasma_membrane [plasma_membrane] + C1_plasma_membrane [plasma_membrane]
   rate = (Kminusx * C2_plasma_membrane)
   with Kminusx = 0.00117 s-1
   in plasma_membrane
11. receptor synthesis: (nothing) => R_plasma_membrane [plasma_membrane]
   modifier: R_initial_plasma_membrane [plasma_membrane] (raises the rate)
   rate = (3.3E-4 * R_initial_plasma_membrane)
   in plasma_membrane
12. receptor turnover: R_plasma_membrane [plasma_membrane] => (nothing)
   rate = (Kt * R_plasma_membrane)
   with Kt = 0.00033 s-1
   in plasma_membrane
13. C1 turnover: C1_plasma_membrane [plasma_membrane] => (nothing)
   rate = (Kt * C1_plasma_membrane)
   with Kt = 0.00033 s-1
   in plasma_membrane
14. pi3k binding: C2_plasma_membrane [plasma_membrane] + PI3K_cytosol [cytosol] <=> C2_PI3K_plasma_membrane [plasma_membrane]
   rate = ((2.0 * Kon * C2_plasma_membrane * PI3K_cytosol) - (Koff * C2_PI3K_plasma_membrane))
   with Koff = 0.01 s-1, Kon = 10 uM-1.s-1
   in plasma_membrane
15. nuclear flux: GFP_AktPH_cytosol [cytosol] <=> GFP_AktPH_nucleus [nucleus]
   rate = (Kc * (GFP_AktPH_cytosol - GFP_AktPH_nucleus))
   with Kc = 0.1 um.s-1
   in nuclear_membrane

This is PI3 Kinase Signaling  - Haugh et al (Virtual Cell model, repository virtualcell/vcdb).



Physiology for a series of Models from Jason Haugh's lab. Applications are not yet available.
Park et al. (2003).  Kinetic analysis of platelet-derived growth factor receptor/phosphoinositide 3-kinase/Akt signaling in fibroblasts.  J. Biol. Chem., 278: 37064-37072.

Haugh and Schneider (2004).  Spatial analysis of 3' phosphoinositide signaling in living fibroblasts: I. Uniform stimulation model and bounds on dimensionless groups.  Biophys. J., 86: 589-598.

Schneider and Haugh (2004).  Spatial analysis of 3' phosphoinositide signaling in living fibroblasts: II. Parameter estimates for individual cells from experiments.  Biophys. J., 86: 599-608.